Pathway: tetrahydrofolate biosynthesis
Organism: Pseudomonas aeruginosa

Class: Cofactor biosynthesis

Sub-pathway: 7,8-dihydrofolate from 2-amino-4-hydroxy-6-hydroxymethyl-7,8-dihydropteridine diphosphate and 4-aminobenzoate
Step 1 of 2: Dihydropteroate synthase type-1, gene sulI, UniProt P0C003, EC 2.5.1.15
  (7,8-dihydropterin-6-yl)methyl diphosphate + 4-aminobenzoate = 7,8-dihydropteroate + diphosphate [RHEA:19949]
  Cofactors: Mg(2+)
  Function: Catalyzes the condensation of para-aminobenzoate (pABA) with 6-hydroxymethyl-7,8-dihydropterin diphosphate (DHPt-PP) to form 7,8-dihydropteroate (H2Pte), the immediate precursor of folate derivatives.
